A mathematical model (Xenopus laevis)

Compartments: Cytoplasm (size 1) GO:0005737

Species
- MAPK: initial 0.4; UniProt P26696 mapk1
- MAPK_MEK-PP: symbol MAPKMEKpp; initial 0; UniProt P26696 mapk1; UniProt Q05116 map2k1
- MAPK-P: symbol MAPKp; initial 0; UniProt P26696 mapk1
- MAPK phosphatase: symbol MAPKPH; initial 0.3; UniProt Q90W58 dusp1-b
- MAPK-P_MAPKPase: symbol MAPKpMAPKPH; initial 0; UniProt P26696 mapk1; UniProt Q90W58 dusp1-b
- MAPK-P_MEK-PP: symbol MAPKpMEKpp; initial 0; UniProt Q05116 map2k1; UniProt P26696 mapk1
- MAPK-PP: symbol MAPKpp; initial 0; UniProt P26696 mapk1
- MAPK-PP_MAPKPase: symbol MAPKppMAPKPH; initial 0; UniProt P26696 mapk1; UniProt Q90W58 dusp1-b
- MEK: initial 0.2; UniProt Q05116 map2k1
- MEK-P: symbol MEKp; initial 0; UniProt Q05116 map2k1
- MEK phosphatase: symbol MEKPH; initial 0.2
- MEK-P_MEKPase: symbol MEKpMEKPH; initial 0; UniProt Q05116 map2k1
- MEK-PP: symbol MEKpp; initial 0; UniProt Q05116 map2k1
- MEK-PP_MEKPase: symbol MEKppMEKPH; initial 0; UniProt Q05116 map2k1
- MEK-P_RAF-P: symbol MEKpRAFp; initial 0; UniProt P09560 raf1; UniProt Q05116 map2k1
- MEK_RAF-P: symbol MEKRAFp; initial 0; UniProt P09560 raf1; UniProt Q05116 map2k1
- RAF: initial 0.3; UniProt P09560 raf1
- RAFK: initial 0.2; InterPro IPR003577
- RAF-P: symbol RAFp; initial 0; UniProt P09560 raf1
- RAF phosphatase: symbol RAFPH; initial 0.3
- RAF-P_RAFPase: symbol RAFpRAFPH; initial 0; UniProt P09560 raf1
- RAF_RAFK: symbol RAFRAFK; initial 0; UniProt P09560 raf1; InterPro IPR003577

Reactions
1. binding of RAF and RAFK: RAF + RAFK => RAF_RAFK
   rate = a1 * RAF * RAFK
   with a1 = 1
   Reactome REACT_996, GO:0031435
2. dissociation of RAF_RAFK: RAF_RAFK => RAF + RAFK
   rate = d1 * RAFRAFK
   with d1 = 0.4
   GO:0043241
3. phosphorylation of RAF: RAF_RAFK => RAFK + RAF-P
   rate = k1 * RAFRAFK
   with k1 = 0.1
   EC 2.7.11.1, GO:0008349, GO:0000185, GO:0006468
4. binding of RAF-P and RAF phosphatase: RAF-P + RAF phosphatase => RAF-P_RAFPase
   rate = a2 * RAFp * RAFPH
   with a2 = 0.5
   GO:0031435
5. dissociation of RAF-P_RAFPase: RAF-P_RAFPase => RAF-P + RAF phosphatase
   rate = d2 * RAFpRAFPH
   with d2 = 0.5
   GO:0043241
6. dephosphorylation of RAF-P: RAF-P_RAFPase => RAF + RAF phosphatase
   rate = k2 * RAFpRAFPH
   with k2 = 0.1
   EC 3.1.3.16, GO:0051390, GO:0006470
7. binding of MEK and RAF-P: MEK + RAF-P => MEK_RAF-P
   rate = a3 * MEK * RAFp
   with a3 = 3.3
   Reactome REACT_143, GO:0031434, GO:0031435
8. dissociation of MEK_RAF-P: MEK_RAF-P => MEK + RAF-P
   rate = d3 * MEKRAFp
   with d3 = 0.42
   GO:0043241
9. phosphorylation of MEK: MEK_RAF-P => MEK-P + RAF-P
   rate = k3 * MEKRAFp
   with k3 = 0.1
   Reactome REACT_614, EC 2.7.11.25, GO:0004709, GO:0006468
10. binding of MEK-P and MEK phosphatase: MEK-P + MEK phosphatase => MEK-P_MEKPase
   rate = a4 * MEKp * MEKPH
   with a4 = 10
   GO:0031434
11. dissociation of MEK-P_MEKPase: MEK-P_MEKPase => MEK-P + MEK phosphatase
   rate = d4 * MEKpMEKPH
   with d4 = 0.8
   GO:0043241
12. dephosphorylation of MEK-P: MEK-P_MEKPase => MEK + MEK phosphatase
   rate = k4 * MEKpMEKPH
   with k4 = 0.1
   EC 3.1.3.16, GO:0006470
13. binding of MEK-P and RAF-P: MEK-P + RAF-P => MEK-P_RAF-P
   rate = a5 * MEKp * RAFp
   with a5 = 3.3
   Reactome REACT_143, GO:0031435, GO:0031434
14. dissociation of MEK-P_RAF-P: MEK-P_RAF-P => MEK-P + RAF-P
   rate = d5 * MEKpRAFp
   with d5 = 0.4
   GO:0043241
15. phosphorylation of MEK-P: MEK-P_RAF-P => MEK-PP + RAF-P
   rate = k5 * MEKpRAFp
   with k5 = 0.1
   Reactome REACT_614, EC 2.7.11.25, GO:0006468, GO:0004709, GO:0000186
16. binding of MEK-PP and MEK phosphatase: MEK phosphatase + MEK-PP => MEK-PP_MEKPase
   rate = a6 * MEKPH * MEKpp
   with a6 = 10
   GO:0031434
17. dissociation of MEK-PP_MEKPase: MEK-PP_MEKPase => MEK phosphatase + MEK-PP
   rate = d6 * MEKppMEKPH
   with d6 = 0.8
   GO:0043241
18. dephosphorylation of MEK-PP: MEK-PP_MEKPase => MEK-P + MEK phosphatase
   rate = k6 * MEKppMEKPH
   with k6 = 0.1
   EC 3.1.3.16, GO:0051389, GO:0006470
19. binding of MAPK and MEK-PP: MAPK + MEK-PP => MAPK_MEK-PP
   rate = a7 * MAPK * MEKpp
   with a7 = 20
   Reactome REACT_495, Reactome REACT_1780, GO:0051019, GO:0031434
20. dissociation of MAPK_MEK-PP: MAPK_MEK-PP => MAPK + MEK-PP
   rate = d7 * MAPKMEKpp
   with d7 = 0.6
   GO:0043241
21. phosphorylation of MAPK: MAPK_MEK-PP => MAPK-P + MEK-PP
   rate = k7 * MAPKMEKpp
   with k7 = 0.1
   Reactome REACT_2247, Reactome REACT_136, EC 2.7.12.2, GO:0006468, GO:0004708
22. binding of MAPK-P and MAPK phosphatase: MAPK-P + MAPK phosphatase => MAPK-P_MAPKPase
   rate = a8 * MAPKp * MAPKPH
   with a8 = 5
   GO:0051019
23. dissociation of MAPK-P_MAPKPase: MAPK-P_MAPKPase => MAPK-P + MAPK phosphatase
   rate = d8 * MAPKpMAPKPH
   with d8 = 0.4
   GO:0043241
24. dephosphorylation of MAPK-P: MAPK-P_MAPKPase => MAPK + MAPK phosphatase
   rate = k8 * MAPKpMAPKPH
   with k8 = 0.1
   EC 3.1.3.16, GO:0006470
25. binding of MAPK-P and MEK-PP: MAPK-P + MEK-PP => MAPK-P_MEK-PP
   rate = a9 * MAPKp * MEKpp
   with a9 = 20
   Reactome REACT_495, Reactome REACT_1780, GO:0051019, GO:0031434
26. dissociation of MAPK-P_MEK-PP: MAPK-P_MEK-PP => MAPK-P + MEK-PP
   rate = d9 * MAPKpMEKpp
   with d9 = 0.6
   GO:0043241
27. phosphorylation of MAPK-P: MAPK-P_MEK-PP => MAPK-PP + MEK-PP
   rate = k9 * MAPKpMEKpp
   with k9 = 0.1
   EC 2.7.12.2, GO:0000187, GO:0006468, GO:0004708, Reactome REACT_136, Reactome REACT_2247
28. binding of MAPK-PP and MAPK phosphatase: MAPK phosphatase + MAPK-PP => MAPK-PP_MAPKPase
   rate = a10 * MAPKPH * MAPKpp
   with a10 = 5
   GO:0051019
29. dissociation of MAPK-PP_MAPKPase: MAPK-PP_MAPKPase => MAPK phosphatase + MAPK-PP
   rate = d10 * MAPKppMAPKPH
   with d10 = 0.4
   GO:0043241
30. dephosphorylation of MAPK-PP: MAPK-PP_MAPKPase => MAPK-P + MAPK phosphatase
   rate = k10 * MAPKppMAPKPH
   with k10 = 0.1
   EC 3.1.3.16, GO:0006470, GO:0000188

This is Levchenko2000_MAPK_noScaffold (BioModels BIOMD0000000011).

Organism: Xenopus laevis
Publication: PMID 10823939
Annotated as: Reactome REACT_634, GO:0000165

MAPK cascade in solution (no scaffold)
Description
This model describes a basic 3- stage Mitogen Activated Protein Kinase (MAPK) cascade in solution. This cascade is typically expressed as RAF= =>MEK==>MAPK (alternative forms are K3==>K2==> K1 and KKK==>KK==>K) . The input signal is RAFK (RAF Kinase) and the output signal is MAPKpp ( doubly phosphorylated form of MAPK) . RAFK phosphorylates RAF once to RAFp. RAFp, the phosphorylated form of RAF induces two phoshporylations of MEK, to MEKp and MEKpp. MEKpp, the doubly phosphorylated form of MEK, induces two phosphorylations of MAPK to MAPKp and MAPKpp.
Rate constant Reaction
a10 = 5. MAPKPH + MAPKpp -> MAPKppMAPKPH
a1 = 1. RAF + RAFK -> RAFRAFK
a2 = 0.5 RAFp + RAFPH -> RAFpRAFPH
a3 = 3.3 MEK + RAFp -> MEKRAFp
a4 = 10. MEKp + MEKPH -> MEKpMEKPH
a5 = 3.3 MEKp + RAFp -> MEKpRAFp
a6 = 10. MEKPH + MEKpp -> MEKppMEKPH
a7 = 20. MAPK + MEKpp -> MAPKMEKpp
a8 = 5. MAPKp + MAPKPH -> MAPKpMAPKPH
a9 = 20. MAPKp + MEKpp -> MAPKpMEKpp
d10 = 0.4 MAPKppMAPKPH -> MAPKPH + MAPKpp
d1 = 0.4 RAFRAFK -> RAF + RAFK
d2 = 0.5 RAFpRAFPH -> RAFp + RAFPH
d3 = 0.42 MEKRAFp -> MEK + RAFp
d4 = 0.8 MEKpMEKPH -> MEKp + MEKPH
d5 = 0.4 MEKpRAFp -> MEKp + RAFp
d6 = 0.8 MEKppMEKPH -> MEKPH + MEKpp
d7 = 0.6 MAPKMEKpp -> MAPK + MEKpp
d8 = 0.4 MAPKpMAPKPH -> MAPKp + MAPKPH
d9 = 0.6 MAPKpMEKpp -> MAPKp + MEKpp
k10 = 0.1 MAPKppMAPKPH -> MAPKp + MAPKPH
k1 = 0.1 RAFRAFK -> RAFK + RAFp
k2 = 0.1 RAFpRAFPH -> RAF + RAFPH
k3 = 0.1 MEKRAFp -> MEKp + RAFp
k4 = 0.1 MEKpMEKPH -> MEK + MEKPH
k5 = 0.1 MEKpRAFp -> MEKpp + RAFp
k6 = 0.1 MEKppMEKPH -> MEKp + MEKPH
k7 = 0.1 MAPKMEKpp -> MAPKp + MEKpp
k8 = 0.1 MAPKpMAPKPH -> MAPK + MAPKPH
k9 = 0.1 MAPKpMEKpp -> MAPKpp + MEKpp
Variable IC ODE
MAPK 0.3 MAPK'[t] == d7*MAPKMEKpp[t] + k8*MAPKpMAPKPH[t] - a7*MAPK[t]*MEKpp[t]
MAPKMEKpp 0 MAPKMEKpp'[t] == -(d7*MAPKMEKpp[t]) - k7*MAPKMEKpp[t] + a7*MAPK[t]*MEKpp[t]
MAPKp 0 MAPKp'[t] == k7*MAPKMEKpp[t] - a8*MAPKp[t]*MAPKPH[t] + d8*MAPKpMAPKPH[t] + d9*MAPKpMEKpp[t] + k10* MAPKppMAPKPH[t] - a9*MAPKp[t]*MEKpp[t]
MAPKPH 0.3 MAPKPH'[t] == -(a8*MAPKp[t]*MAPKPH[t]) + d8*MAPKpMAPKPH[ t] + k8*MAPKpMAPKPH[t] - a10*MAPKPH[t]*MAPKpp[t] + d10*MAPKppMAPKPH[t] + k10*MAPKppMAPKPH[t]
MAPKpMAPKPH 0 MAPKpMAPKPH'[t] == a8*MAPKp[t]*MAPKPH[t] - d8* MAPKpMAPKPH[t] - k8*MAPKpMAPKPH[t]
MAPKpMEKpp 0 MAPKpMEKpp'[t] == -(d9*MAPKpMEKpp[t]) - k9*MAPKpMEKpp[t] + a9*MAPKp[t]*MEKpp[t]
MAPKpp 0 MAPKpp'[t] == k9*MAPKpMEKpp[t] - a10*MAPKPH[t]*MAPKpp[t] + d10*MAPKppMAPKPH[t]
MAPKppMAPKPH 0 MAPKppMAPKPH'[t] == a10*MAPKPH[t]*MAPKpp[t] - d10* MAPKppMAPKPH[t] - k10*MAPKppMAPKPH[t]
MEK 0.2 MEK'[t] == k4*MEKpMEKPH[t] + d3*MEKRAFp[t] - a3*MEK[t]*RAFp[t]
MEKp 0 MEKp'[t] == -(a4*MEKp[t]*MEKPH[t]) + d4*MEKpMEKPH[t] + k6*MEKppMEKPH[t] + d5*MEKpRAFp[t] + k3*MEKRAFp[ t] - a5*MEKp[t]*RAFp[t]
MEKPH 0.2 MEKPH'[t] == -(a4*MEKp[t]*MEKPH[t]) + d4*MEKpMEKPH[t] + k4*MEKpMEKPH[t] - a6*MEKPH[t]*MEKpp[t] + d6* MEKppMEKPH[t] + k6*MEKppMEKPH[t]
MEKpMEKPH 0 MEKpMEKPH'[t] == a4*MEKp[t]*MEKPH[t] - d4*MEKpMEKPH[t] - k4*MEKpMEKPH[t]
MEKpp 0 MEKpp'[t] == d7*MAPKMEKpp[t] + k7*MAPKMEKpp[t] + d9*MAPKpMEKpp[t] + k9*MAPKpMEKpp[t] - a7*MAPK[t]* MEKpp[t] - a9*MAPKp[t]*MEKpp[t] - a6*MEKPH[t]*MEKpp[t] + d6*MEKppMEKPH[t] + k5*MEKpRAFp[t]
MEKppMEKPH 0 MEKppMEKPH'[t] == a6*MEKPH[t]*MEKpp[t] - d6*MEKppMEKPH[ t] - k6*MEKppMEKPH[t]
MEKpRAFp 0 MEKpRAFp'[t] == -(d5*MEKpRAFp[t]) - k5*MEKpRAFp[t] + a5*MEKp[t]*RAFp[t]
MEKRAFp 0 MEKRAFp'[t] == -(d3*MEKRAFp[t]) - k3*MEKRAFp[t] + a3*MEK[t]*RAFp[t]
RAF 0.4 RAF'[t] == -(a1*RAF[t]*RAFK[t]) + k2*RAFpRAFPH[t] + d1*RAFRAFK[t]
RAFK 0.1 RAFK'[t] == -(a1*RAF[t]*RAFK[t]) + d1*RAFRAFK[t] + k1*RAFRAFK[t]
RAFp 0 RAFp'[t] == d5*MEKpRAFp[t] + k5*MEKpRAFp[t] + d3*MEKRAFp[t] + k3*MEKRAFp[t] - a3*MEK[t]*RAFp[t] - a5*MEKp[t]*RAFp[t] - a2*RAFp[t]*RAFPH[t] + d2* RAFpRAFPH[t] + k1*RAFRAFK[t]
RAFPH 0.3 RAFPH'[t] == -(a2*RAFp[t]*RAFPH[t]) + d2*RAFpRAFPH[t] + k2*RAFpRAFPH[t]
RAFpRAFPH 0 RAFpRAFPH'[t] == a2*RAFp[t]*RAFPH[t] - d2*RAFpRAFPH[t] - k2*RAFpRAFPH[t]
RAFRAFK 0 RAFRAFK'[t] == a1*RAF[t]*RAFK[t] - d1*RAFRAFK[t] - k1*RAFRAFK[t]
Generated by Cellerator Version 1.4.3 (6-March-2004) using Mathematica 5.0 for Mac OS X (November 19, 2003), March 6, 2004 12:18:07, using (PowerMac, PowerPC,Mac OS X,MacOSX,Darwin)
author=B.E.Shapiro